Organism: Homo sapiens
Source: CollecTRI2
Regulator class: DNA-binding transcription factor
Content: signed links from curated resources and from text mining of abstracts (ExTRI2); counts in brackets are statements of an increase or a decrease

Targets with no sign in the literature, given a positive sign by the database's default rules (2):
- DROSHA (drosha ribonuclease III): ExTRI2; PMID 20639536
- MIR17HG (miR-17-92a-1 cluster host gene): ExTRI2; PMID 20639536

Regulator: ZNF512B (zinc finger protein 512B)
